# NimR regulon

Organism: Actinobacillus succinogenes 130Z
Source: RegPrecise 3
Regulator type: Transcription factor
Regulation mode: activator
Size: 6 genes in 2 operons
Method: comparative genomics reconstruction; positions are relative to the first gene's start codon

Regulated operons:
Operon nikK-nikL-nikM-nikQ-nikO
  Site: ACCCTGAAGTTACTTCATATT at -68 (score 6.7)
  nikK (Asuc_0797): Additional periplasmic component NikK of nickel ECF transporter
  nikL (Asuc_0796): Additional component NikL of nickel ECF transporter
  nikM (Asuc_0795): Substrate-specific component NikM of nickel ECF transporter
  nikQ (Asuc_0794): Transmembrane component NikQ of energizing module of nickel ECF transporter
  nikO (Asuc_0793): ATPase component NikO of energizing module of nickel ECF transporter
Operon nimR
  Site: AATATGAAGTAACTTCAGGGT at -71 (score 6.7)
  nimR (Asuc_0798): Nickel-responsive transcriptional regulator, MerR family

Biological process: Nickel homeostasis
Effector: Nickel ion, (Ni2+)
Regulator family: MerR
Regulator locus tag: Asuc_0798
Regulog: NimR - Pasteurellales
